tyrosine-sulfated glycopeptide receptor
KEGG ortholog K27590
Symbol: PSYR

Functional classification:
* KEGG Orthology (KO) > Not Included in Pathway or Brite > Unclassified: signaling and cellular processes > Signaling proteins

Genes in model organisms:
* Arabidopsis thaliana (thale cress): AT1G17230, AT2G33170, AT5G63930
* Oryza sativa japonica (Japanese rice): 4336341, 4342417

References:
* Ogawa-Ohnishi M et al. Peptide ligand-mediated trade-off between plant growth and stress response. Science 378:175-180 (2022) PMID:36227996
